A KEGG module

## Reaction steps
1. 2-Heptyl-4(1H)-quinolone => 2-Heptyl-3-hydroxy-quinolone. 2-Heptyl-4(1H)-quinolone + NADH + H+ + Oxygen <=> 2-Heptyl-3-hydroxy-quinolone + NAD+ + H2O (R10467, EC 1.14.13.182); catalysed by 2-heptyl-3-hydroxy-4(1H)-quinolone synthase (aqdB, K29171).
2. 2-Heptyl-3-hydroxy-quinolone => N-Octanoylanthranilate. 2-Heptyl-3-hydroxy-quinolone + Oxygen <=> N-Octanoylanthranilate + CO (R13727, EC 1.13.11.-); catalysed by 2-heptyl-3-hydroxy-4(1H)-quinolone dioxygenase (aqdC, K29172).
3. N-Octanoylanthranilate => Anthranilate. N-Octanoylanthranilate + H2O <=> Anthranilate + Octanoic acid (R13728, EC 3.5.1.-); catalysed by N-octanoylanthranilate hydrolase (aqdA, K29173).

## Required orthologs, block by block
1. 2-heptyl-3-hydroxy-4(1H)-quinolone synthase (aqdB, K29171)
2. 2-heptyl-3-hydroxy-4(1H)-quinolone dioxygenase (aqdC, K29172)
3. N-octanoylanthranilate hydrolase (aqdA, K29173)

## Logical definition
K29171 K29172 K29173

## Organisms with the complete set
13 genomes: Bacteria 12, Other 1
Including Mycobacterium sp. VKM Ac-1817D, Mycolicibacterium fortuitum, Mycolicibacterium mageritense, Mycolicibacterium sp. HK-90, Mycolicibacterium wolinskyi str. Jessa 2025, Mycobacteroides abscessus ATCC 19977

Name of this module: PQS (Pseudomonas quinolone signal) degradation, HHQ => PQS => anthranilate
KEGG module M01066
Class: Pathway modules > Biosynthesis of other secondary metabolites > Biosynthesis of other bacterial compounds

## Pathways
Phenazine biosynthesis (map00405)
Metabolic pathways (map01100)
Biosynthesis of secondary metabolites (map01110)

## References
Birmes FS et al. Mycobacterium abscessus subsp. abscessus Is Capable of Degrading Pseudomonas  aeruginosa Quinolone Signals. Front Microbiol 8:339 (2017) doi:10.3389/fmicb.2017.00339
Muller C et al. Rhodococcus erythropolis BG43 Genes Mediating Pseudomonas aeruginosa Quinolone Signal Degradation and Virulence Factor Attenuation. Appl Environ Microbiol 81:7720-9 (2015) doi:10.1128/AEM.02145-15
